MNXR132258: subtilisin

Reaction: N-Acetyl-O-trans-p-phenylazobenzoyl-L-tyrosine (MNXM168484) + methanol (MNXM729799) = N-Acetyl-O-trans-p-phenylazobenzoyl-L-tyrosine methyl ester (MNXM168485) + H2O (WATER)
Not balanced or not checked.
Compounds:
- N-Acetyl-O-trans-p-phenylazobenzoyl-L-tyrosine (MNXM168484; sabiorkM:29216)
- methanol (MNXM729799; chebi:17790), CH4O, charge 0, SMILES [H]OC([H])([H])[H]
- N-Acetyl-O-trans-p-phenylazobenzoyl-L-tyrosine methyl ester (MNXM168485; sabiorkM:29217)
- H2O (WATER; mnx:WATER), H2O, charge 0, SMILES [H]O[H]
EC numbers: 3.4.21.62 (subtilisin)

The same reaction in each source database:
- SABIO-RK 13707: H2O + N-Acetyl-O-trans-p-phenylazobenzoyl-L-tyrosine methyl ester = Methanol + N-Acetyl-O-trans-p-phenylazobenzoyl-L-tyrosine
